Relations of Homo sapiens NOLC1 in PhosphoSitePlus, through Pathway Commons

NOLC1 has its phosphorylation controlled by CDK1 [PMID 15144186, 16964243, 17081983, 17924679, 18212344, 18234856 and 39 more].